MNXR101277: L lactate reversible transport via proton symport

Reaction: PMF [side 1] + (S)-lactate [side 1] = PMF [side 2] + (S)-lactate [side 2]
Mass and charge balanced. Transport between compartments.
Compounds:
- PMF (MNXM01; mnx:PMF), H, charge 1, SMILES [H+]
- (S)-lactate (MNXM1371363; chebi:16651), C3H5O3, charge -1, SMILES C[C@H](O)C(=O)[O-]
EC numbers: 2.A.1.13.1

The same reaction in each source database:
- BiGG L_LACt2r (L lactate reversible transport via proton symport): H+ [cytosol] + L-Lactate [cytosol] = H+ [extracellular] + L-Lactate [extracellular]
- BiGG L_LACt2rpp (L-lactate reversible transport via proton symport (periplasm)): H+ [cytosol] + L-Lactate [cytosol] = H+ [periplasm] + L-Lactate [periplasm]
- BiGG L_LACtm (L lactate transport mitochondrial): H+ [mitochondrion] + L-Lactate [mitochondrion] = H+ [cytosol] + L-Lactate [cytosol]
- BiGG r2516 (Major Facilitator(MFS)): H+ [cytosol] + L-Lactate [cytosol] = H+ [peroxisome] + L-Lactate [peroxisome]
- MetaCyc TRANS-RXN-104 (lactate:proton symport): H+ [outside] + (S)-lactate [outside] <=> H+ [inside] + (S)-lactate [inside]
- Rhea 29415: (S)-lactate(in) + H(+)(in) = (S)-lactate(out) + H(+)(out)
- ModelSEED rxn05602 (L-lactate reversible transport via proton symport; L-LACt2r; L-lactate transport; L-lactatereversibletransportviaprotonsymport; TRANS-RXN-104.cp): H+ [outside] + L-Lactate [outside] = H+ [inside] + L-Lactate [inside]
- ModelSEED rxn08794 (TRANS-RXN-104.cp; L-lactate reversible transport via proton symport; L-lactate transport; L-lactatereversibletransportviaprotonsymport): H+ [outside] + L-Lactate [outside] = H+ [inside] + L-Lactate [inside]
- ModelSEED rxn13334 (L-lactate transport, mitochondrial; L-LACtm; L-lactate reversible transport via proton symport; L-lactate transport; L-lactatereversibletransportviaprotonsymport; TRANS-RXN-104.cp): H+ [inside] + L-Lactate [inside] = H+ [outside] + L-Lactate [outside]
- VMH L_LACt2: h [extracellular] + L-lactate [extracellular] => h [cytosol] + L-lactate [cytosol]
- VMH L_LACt2pp: h [periplasm] + L-lactate [periplasm] => h [cytosol] + L-lactate [cytosol]
- VMH L_LACt2r: h [extracellular] + L-lactate [extracellular] => h [cytosol] + L-lactate [cytosol]
- VMH L_LACt2rpp: h [periplasm] + L-lactate [periplasm] => h [cytosol] + L-lactate [cytosol]
- VMH L_LACtm: h [cytosol] + L-lactate [cytosol] => h [mitochondrion] + L-lactate [mitochondrion]
- VMH r2516: h [peroxisome] + L-lactate [peroxisome] => h [cytosol] + L-lactate [cytosol]
